uracil degradation I (reductive)

Organism: Arabidopsis thaliana
Source: AraCyc 15.0

Reaction steps:
1. H+ + NADPH + uracil => NADP+ + 5,6-dihydrouracil (EC 1.3.1.2; 1.3.1.2-RXN)
   enzyme: dihydropyrimidine dehydrogenase, encoded by AT3G17810.1; located in plastid; evidence: experimental, PMID 19413687
2. H2O + 5,6-dihydrouracil => H+ + 3-ureidopropanoate (EC 3.5.2.2; DIHYDROPYRIMIDINASE-RXN)
   enzyme: 5,6-dihydrouracil dihydropyrimidinase, encoded by PYD2 (AT5G12200.1); evidence: experimental, PMID 12626710
3. 3-ureidopropanoate + H2O + 2 H+ => β-alanine + ammonium + CO2 (EC 3.5.1.6; BETA-UREIDOPROPIONASE-RXN)
   enzyme: β-ureidopropionase, encoded by PYD3 (AT5G64370.1); evidence: experimental, PMID 11161056

Genes (3): PYD1, PYD2, BETA-UP

Identifier: PWY-3982
Synonyms: β-alanine biosynthesis
Pathway class: β Alanine Biosynthesis; Uracil Degradation
Linked pathways: β-alanine -> phosphopantothenate biosynthesis I
Evidence: experimental
References: PMID 19413687

Summary:
General Information: Pyrimidines can be catabolized through three different pathways. The best characterized is the reductive pathway (this pathway and thymine degradation(reductive)) in which pyrimidines are reduced toβ-amino acids, CO2 and ammonia. The pathway is found in mammals, microorganisms and plants [PMID 13428755, 13416173, 8650301]. The oxidative pathway is only found in a few bacterial species and has not been characterized nearly as well. In it uracil is converted to urea and malonate via barbiturate [PMID 12981104, 14955523]. A third pathway has recently been discovered in E. coli and other bacteria, but has not been characterized yet [PMID 16540542].

β-alanine is a central component of (R)-pantothenate and γ-butyrobetaine biosynthesis. In bacteria the synthesis of β-alanine occurs through the decarboxylation of L-aspartate. This route of biosynthesis however appears to be unique to prokaryotes and absent in eukaryotes. In several plants species as well as mammals β-alanine was shown to be derived from the degradation of uracil [PMID 8650301]. Radiotracer experiments in germinating grains of Triticum sativum and whole plants of Limonium latifolium showed that uracil can be efficiently converted to the β-alanine.

Experiments in Arabidopsis plants indicate that pyrimidine degradation may play an important role in re-allocating nitrogen stored in pyrimidines to general nitrogen metabolism pathways under conditions of low nitrogen [PMID 19413687].

In AraCyc:

In Arabidopsis thaliana, at least three different enzymes have been linked to this pathway based on mutant phenotypes. Mutant plants (pyd1, pyd2, and pyd3) have increased levels of uracil and decreased release of labeled CO2 from C14-labeled uracil [PMID 19413687]. Furthermore, pyd2 and pyd3 mutants cannot survive on uracil as their sole nitrogen source indicating that these two enzymes are required for uracil catabolism. pyd1 mutants can survive on uracil and have a higher fraction of labeled uracil metabolized than the other two mutants suggesting that another may catalyze the first reaction in the pathway or that an alternative route of uracil degradation that still includes the second and and third reactions shown in this pathway [PMID 19413687].

Transcripts of all three Arabidopsis genes associated with this pathway (PYD1, 2, and 3), are up-regulated by growth under low nitrogen conditions or in the presence of high levels of uracil [PMID 19413687]. 

Currently, very little is known about the sub-cellular compartmentation of this pathway. But, the finding that PYD1 localizes to the plastid, PYD2 to the secretory system, and PYD3 to the cytosol indicates that this degradation pathway may be associated with more than one organelle [PMID 19413687] and that various intermediates may need to be transported during the catabolic process.
